Pspc1 (MGI:MGI:1913895)
GO-CAM causal activity model. Organism: Mus musculus.

Annotated activities:
- Pspc1 has RNA binding [direct assay: PMID 19217333]
- Pspc1 has protein binding [physical interaction: PMID 11591653]
Other statements:
- Pspc1 (located in nucleoplasm) [direct assay: PMID 19217333]
- Pspc1 (located in paraspeckles (part of interstitium of the testis)) [direct assay: PMID 22840402]
- Pspc1 (located in paraspeckles) [direct assay: PMID 19217333]